Olsen2003_peroxidase (BioModels BIOMD0000000046)

Organism: Armoracia rusticana
Publication: PMID 12823550
Annotated as: GO:0016692

Notes of the BioModels curators:
The current model reproduce the figure 7, panel B of the paper. Note that there is a typo in the figure. The ordinates represent the concentration of peroxyde, as stated in the legend, and not of oxygen. The model has been tested in COPASI (http://www.copasi.org/, build 13).
Notes of the original version of the SBML file:
SBML level 2 code generated for the JWS Online project by Jacky Snoep using PySCeS
Run this model online at http://jjj.biochem.sun.ac.za
To cite JWS Online please refer to: Olivier, B.G. and Snoep, J.L. (2004) Web-based modelling using JWS Online , Bioinformatics, 20:2143-2144


Species
- NADH: initial 0; CHEBI:16908; KEGG C00004
- O2: initial 0; CHEBI:15379; KEGG C00007
- H2O2: initial 0; CHEBI:16240; KEGG C00027
- per3: initial 1.4; InterPro IPR000823
- coI: initial 0; InterPro IPR000823
- ArH: initial 500; CHEBI:30763; CHEBI:16796; KEGG C00156; KEGG C01598
- coII: initial 0; InterPro IPR000823
- Ar: initial 0; CHEBI:17879; CHEBI:16796; KEGG C00156; KEGG C01598
- NADrad: initial 0; CHEBI:15846; KEGG C00003
- super: initial 0; CHEBI:18421; KEGG C00704
- coIII: initial 0; InterPro IPR000823
- per2: initial 0; InterPro IPR000823
- NAD2: initial 0; fixed; CHEBI:15846; KEGG C00003
- NAD: initial 0; fixed; CHEBI:15846; KEGG C00003
- O2g: initial 12; fixed; CHEBI:15379; KEGG C00007
- NADHres: initial 0; fixed; CHEBI:16908; KEGG C00004

Reactions
1. v1: NADH + O2 => H2O2 + NAD
   rate = compartment * k1 * NADH * O2
   with k1 = 3e-06
   KEGG R07171, EC 1.6.3.1
2. v2: per3 + H2O2 => coI
   rate = compartment * k2 * H2O2 * per3
   with k2 = 18
3. v3: ArH + coI => Ar + coII
   rate = compartment * k3 * coI * ArH
   with k3 = 0.15
4. v4: coII + ArH => per3 + Ar
   rate = compartment * k4 * coII * ArH
   with k4 = 0.0052
5. v5: NADrad + O2 => NAD + super
   rate = compartment * k5 * NADrad * O2
   with k5 = 20
6. v6: per3 + super => coIII
   rate = compartment * k6 * super * per3
   with k6 = 17
7. v7: 2 super => H2O2 + O2
   rate = compartment * k7 * super * super
   with k7 = 20
   KEGG R00275, EC 1.15.1.1
8. v8: NADrad + coIII => NAD + coI
   rate = compartment * k8 * coIII * NADrad
   with k8 = 40
9. v9: 2 NADrad => NAD2
   rate = compartment * k9 * NADrad * NADrad
   with k9 = 60
10. v10: per3 + NADrad => per2 + NAD
   rate = compartment * k10 * per3 * NADrad
   with k10 = 1.8
11. v11: per2 + O2 => coIII
   rate = compartment * k11 * per2 * O2
   with k11 = 0.1
12. v12: NADHres => NADH
   rate = compartment * k12
   with k12 = 0.08
13. v131: O2g => O2
   rate = compartment * k13f * O2g
   with k13f = 0.006
14. v132: O2 => O2g
   rate = compartment * k13b * O2
   with k13b = 0.006
15. v14: NADH + Ar => NADrad + ArH
   rate = compartment * k14 * Ar * NADH
   with k14 = 0.7